MNXR206149: reaction in the MetaNetX namespace

Reaction: Nisoldipine (M5) (MNXM1560688) [side 1] = Nisoldipine (M5) (MNXM1560688) [side 2]
Mass and charge balanced. Transport between compartments.
Compounds:
- Nisoldipine (M5) (MNXM1560688; vmhM:nsldp_m5), C19H19N2O8, charge -1, SMILES CC1=C(C(=O)OCC(C)(C)O)C(C2=CC=CC=C2[N+](=O)[O-])=C(C(=O)[O-])C(CO)=N1

The same reaction in each source database:
- VMH NSLDP_M5te: Nisoldipine (M5) [cytosol] => Nisoldipine (M5) [extracellular]
- VMH NSLDP_M5tepp: Nisoldipine (M5) [cytosol] => Nisoldipine (M5) [periplasm]
- VMH NSLDP_M5tex: Nisoldipine (M5) [extracellular] => Nisoldipine (M5) [periplasm]
